MNXR149910: indolin-2-one,[reduced NADPH---hemoprotein reductase]:oxygen oxidoreductase (3-hydroxylating)

Reaction: indolin-2-one (MNXM1049) + [Reduced NADPH---hemoprotein reductase] (MNXM728239) + O2 (MNXM735438) = 3-hydroxyindolin-2-one (MNXM1367396) + [Oxidized NADPH---hemoprotein reductase] (MNXM729103) + H2O (WATER)
Not balanced or not checked.
Compounds:
- indolin-2-one (MNXM1049; chebi:31697), C8H7NO, charge 0, SMILES O=C1CC2=C(C=CC=C2)N1
- [Reduced NADPH---hemoprotein reductase] (MNXM728239; keggC:C03024)
- O2 (MNXM735438; chebi:15379), O2, charge 0, SMILES O=O
- 3-hydroxyindolin-2-one (MNXM1367396; chebi:28536), C8H7NO2, charge 0, SMILES O=C1NC2=C(C=CC=C2)C1O
- [Oxidized NADPH---hemoprotein reductase] (MNXM729103; keggC:C03161)
- H2O (WATER; mnx:WATER), H2O, charge 0, SMILES [H]O[H]
EC numbers: 1.14.14.157 (indolin-2-one monooxygenase)

The same reaction in each source database:
- KEGG R07421 (indolin-2-one,[reduced NADPH---hemoprotein reductase]:oxygen oxidoreductase (3-hydroxylating)): Indolin-2-one + [Reduced NADPH---hemoprotein reductase] + Oxygen <=> 3-Hydroxyindolin-2-one + [Oxidized NADPH---hemoprotein reductase] + H2O
